KEGG pathway: Brassinosteroid biosynthesis

47 reactions in ModelSEED biochemistry, ordered through shared intermediates.

1. rxn07271 | Delta5-3-ketosteroid isomerase | Campesterol <=> Campest-4-en-3beta-ol | EC 5.3.3.1; dG'0 0.0 +/- 0.0 kcal/mol (eQuilibrator)
2. rxn07272 | 3-beta-hydroxysteroid dehydrogenase | NAD + Campest-4-en-3beta-ol <=> NADH + H+ + Campest-4-en-3-one | dG'0 2.2 +/- 0.4 kcal/mol (eQuilibrator)
3. rxn07273 | Campest-4-en-3-one,NADPH:steroid 5alpha-reductase | NADPH + H+ + Campest-4-en-3-one <=> NADP + 5alpha-Campestan-3-one | EC 1.3.1.-, 1.3.99.-
4. rxn07286 | 5alpha-Campestan-3-one,NADPH:brassinosteroid C22alpha-hydroxylase | NADPH + O2 + H+ + 5alpha-Campestan-3-one => H2O + NADP + 22alpha-Hydroxy-5alpha-campestan-3-one | EC 1.14.13.-
5. rxn11687 | 22alpha-hydroxy-5alpha-campestan-3-one,NADPH:oxygen oxidoreductase (C-23-hydroxylating) | 22alpha-Hydroxy-5alpha-campestan-3-one => 3-Dehydro-6-deoxoteasterone | EC 1.14.13.112
6. rxn07289 | 3-Dehydro-6-deoxoteasterone:brassinosteroid C6-oxidase | O2 + 3-Dehydro-6-deoxoteasterone => H2O + 3-Dehydroteasterone | EC 1.14.-.-
7. rxn07278 | Campesterol,NADPH:brassinosteroid C22alpha-hydroxylase | NADPH + O2 + H+ + Campesterol => H2O + NADP + 22alpha-Hydroxy-campesterol | EC 1.14.13.-
8. rxn07279 | 22alpha-Hydroxy-campesterol:3-oxosteroid Delta5-Delta4-isomerase,NAD+ 3-oxidoreductase | 22alpha-Hydroxy-campesterol => 2 H+ + 22alpha-Hydroxy-campest-4-en-3-one | dG'0 -11.3 +/- 0.6 kcal/mol (eQuilibrator)
9. rxn07280 | 22alpha-Hydroxy-campest-4-en-3-one,NADPH:steroid 5alpha-reductase | NADPH + H+ + 22alpha-Hydroxy-campest-4-en-3-one <=> NADP + 22alpha-Hydroxy-5alpha-campestan-3-one | EC 1.3.1.-, 1.3.99.-
10. rxn21400 | cytochrome P450 90C1 | NADPH + O2 + H+ + 22alpha-Hydroxy-5alpha-campestan-3-one => H2O + NADP + 3-Dehydro-6-deoxoteasterone | EC 1.14.13.112
11. rxn15704 | R07790 | 3-Dehydro-6-deoxoteasterone => 2 H+ + (22R,23R)-22,23-Dihydroxy-campest-4-en-3-one
12. rxn07287 | Campesterol,NADPH:brassinosteroid C22alpha-hydroxylase | NADPH + O2 + H+ + Campestanol => H2O + NADP + 6-Deoxocathasterone | EC 1.14.13.-
13. rxn07281 | 6-Deoxocathasterone:brassinosteroid C23alpha-hydroxylase | O2 + 2 H+ + 6-Deoxocathasterone => H2O + 6-Deoxoteasterone | EC 1.14.-.-
14. rxn07282 | 6-Deoxoteasterone:brassinosteroid C3-oxidoreductase | 6-Deoxoteasterone => 2 H+ + 3-Dehydro-6-deoxoteasterone | EC 1.14.-.-; dG'0 -11.3 +/- 0.6 kcal/mol (eQuilibrator)
15. rxn39811 | unnamed reaction | 2 O2 + 2 Reduced flavoprotein + 3-Dehydro-6-deoxoteasterone <=> 3 H2O + 2 Oxidized flavoprotein + 3-Dehydroteasterone
16. rxn07298 | R07466 | Campestanol => 2 H+ + 5alpha-Campestan-3-one | dG'0 -11.3 +/- 0.6 kcal/mol (eQuilibrator)
17. rxn07299 | R07467 | O2 + AH2 + Campestanol <=> H2O + A + 6alpha-Hydroxycampestanol
18. rxn07300 | R07468 | 6alpha-Hydroxycampestanol => 2 H+ + 6-Oxocampestanol | dG'0 -11.3 +/- 0.6 kcal/mol (eQuilibrator)
19. rxn07274 | 6-Oxocampestanol,NADPH:brassinosteroid C22alpha-hydroxylase | NADPH + O2 + H+ + 6-Oxocampestanol => H2O + NADP + Cathasterone | EC 1.14.13.-
20. rxn07275 | 6-Deoxo-cathasterone:brassinosteroid C23alpha-hydroxylase | O2 + AH2 + Cathasterone <=> H2O + A + Teasterone | EC 1.14.-.-
21. rxn07277 | Teasterone:brassinosteroid C3-oxidoreductase | Teasterone => 2 H+ + 3-Dehydroteasterone | EC 1.14.-.-; dG'0 -11.3 +/- 0.6 kcal/mol (eQuilibrator)
22. rxn11688 | 3-epi-6-deoxocathasterone,NADPH:oxygen oxidoreductase (C-23-hydroxylating) | 3-epi-6-Deoxocathasterone => 6-Deoxotyphasterol | EC 1.14.13.-, 1.14.13.112
23. rxn07290 | 6-Deoxotyphasterol:brassinosteroid C6-oxidase | O2 + 6-Deoxotyphasterol => H2O + Typhasterol | EC 1.14.-.-
24. rxn07301 | R07469 | Typhasterol => 2 H+ + 3-Dehydroteasterone | dG'0 -11.3 +/- 0.6 kcal/mol (eQuilibrator)
25. rxn15702 | R07788 | 3-epi-6-Deoxocathasterone => 2 H+ + 22alpha-Hydroxy-5alpha-campestan-3-one | dG'0 -11.3 +/- 0.6 kcal/mol (eQuilibrator)
26. rxn21916 | RXN-11531.v | NADPH + O2 + H+ + 3-epi-6-Deoxocathasterone => H2O + NADP + 6-Deoxotyphasterol | EC 1.14.13.-
27. rxn07305 | R07473 | 6-Deoxotyphasterol => 2 H+ + 3-Dehydro-6-deoxoteasterone | dG'0 -11.3 +/- 0.6 kcal/mol (eQuilibrator)
28. rxn07283 | 6-Deoxocastasterone:brassinosteroid C6-oxidase | O2 + 2 H+ + 6-Deoxocastasterone => H2O + 6alpha-Hydroxy-castasterone | EC 1.14.-.-
29. rxn07284 | R07451 | 6alpha-Hydroxy-castasterone => 2 H+ + Castasterone | EC 1.14.-.-; dG'0 -11.3 +/- 0.6 kcal/mol (eQuilibrator)
30. rxn07303 | R07471 | Castasterone => Brassinolide | EC 1.14.-.-
31. rxn16606 | R09762 | Brassinolide => 26-Hydroxybrassinolide | EC 1.14.-.-
32. rxn07285 | Campest-4-en-3-one,NADPH:brassinosteroid C22alpha-hydroxylase | NADPH + O2 + H+ + Campest-4-en-3-one => H2O + NADP + 22alpha-Hydroxy-campest-4-en-3-one | EC 1.14.13.-
33. rxn15701 | 22alpha-hydroxy-campest-4-en-3-one,NADPH:oxygen oxidoreductase (C-23-hydroxylating) | NADPH + O2 + H+ + 22alpha-Hydroxy-campest-4-en-3-one => H2O + NADP + (22R,23R)-22,23-Dihydroxy-campest-4-en-3-one | EC 1.14.13.-, 1.14.13.112
34. rxn07288 | 6-Deoxoteasterone:brassinosteroid C6-oxidase | O2 + 6-Deoxoteasterone => H2O + Teasterone | EC 1.14.-.-
35. rxn14166 | teasterone,reduced-flavoprotein:oxygen oxidoreductase (lactone-forming) | O2 + Reduced flavoprotein + Teasterone <=> H2O + Oxidized flavoprotein + 7-Oxateasterone | EC 1.14.14.-
36. rxn15816 | R08842 | 7-Oxateasterone <=> 7-Oxatyphasterol | dG'0 0.0 +/- 0.0 kcal/mol (eQuilibrator)
37. rxn07302 | R07470 | O2 + AH2 + Typhasterol <=> H2O + A + Castasterone
38. rxn16605 | R09761 | Castasterone => 26-Hydroxycastasterone | EC 1.14.-.-
39. rxn07304 | R07472 | 6-Deoxocathasterone => 2 H+ + 22alpha-Hydroxy-5alpha-campestan-3-one | dG'0 -11.3 +/- 0.6 kcal/mol (eQuilibrator)
40. rxn07306 | R07474 | O2 + 2 H+ + 6-Deoxotyphasterol => H2O + 6-Deoxocastasterone
41. rxn39808 | unnamed reaction | O2 + Reduced flavoprotein + 6-Deoxocastasterone <=> H2O + Oxidized flavoprotein + 6alpha-Hydroxy-castasterone
42. rxn39809 | unnamed reaction | O2 + Reduced flavoprotein + 6alpha-Hydroxy-castasterone <=> 2 H2O + Oxidized flavoprotein + Castasterone
43. rxn14110 | typhasterol,reduced-flavoprotein:oxygen oxidoreductase (lactone-forming) | O2 + Reduced flavoprotein + Typhasterol <=> H2O + Oxidized flavoprotein + 7-Oxatyphasterol | EC 1.14.14.-
44. rxn15700 | 22alpha-hydroxy-campesterol,NADPH:oxygen oxidoreductase (C-23-hydroxylating) | NADPH + O2 + H+ + 22alpha-Hydroxy-campesterol => H2O + NADP + (22R,23R)-22,23-Dihydroxycampesterol | EC 1.14.13.-, 1.14.13.112
45. rxn15703 | R07789 | (22R,23R)-22,23-Dihydroxycampesterol => 2 H+ + (22R,23R)-22,23-Dihydroxy-campest-4-en-3-one | dG'0 -11.3 +/- 0.6 kcal/mol (eQuilibrator)
46. rxn39810 | unnamed reaction | 2 O2 + 2 Reduced flavoprotein + 6-Deoxoteasterone <=> 3 H2O + 2 Oxidized flavoprotein + Teasterone
47. rxn39812 | unnamed reaction | 2 O2 + 2 Reduced flavoprotein + 6-Deoxotyphasterol <=> 3 H2O + 2 Oxidized flavoprotein + Typhasterol